ModelSEED biochemistry: compounds

cis-Muurola-3,5-diene (cpd20999): formula C15H24, charge 0, mass 204.0; SMILES CC1=CC[C@@H]2C(=C1)[C@@H](C(C)C)CC[C@H]2C; InChIKey JOCWPECWTZZSSX-MCIONIFRSA-N; synonyms (1R,4R,4aS)-4,7-dimethyl-1-(propan-2-yl)-1,2,3,4,4a,5-hexahydronaphthalene; KEGG C19753; MetaCyc CPD-10707; ChEBI 61687; reaction: Farnesyldiphosphate => PPi + cis-Muurola-3,5-diene (rxn16468)
cis-Muurola-4(14),5-diene (cpd21000): formula C15H24, charge 0, mass 204.0; SMILES C=C1C=C2[C@@H](CC1)[C@H](C)CC[C@@H]2C(C)C; InChIKey RNDFUOKDULDZPR-MCIONIFRSA-N; synonyms (1R,4R,4aS)-4-methyl-7-methylidene-1-(propan-2-yl)-1,2,3,4,4a,5,6,7-octahydronaphthalene; KEGG C19754; MetaCyc CPD-10708; ChEBI 61688; reaction: Farnesyldiphosphate => PPi + cis-Muurola-4(14),5-diene (rxn16469)
Patchoulol (cpd21001): formula C15H26O, charge 0, mass 222.0; SMILES C[C@H]1CC[C@]2(O)C(C)(C)[C@@H]3CCC2(C)[C@H]1C3; InChIKey GGHMUJBZYLPWFD-HUNCPNHISA-N; KEGG C19755; reaction: H2O + Farnesyldiphosphate <=> PPi + Patchoulol (rxn16471)
(Z)-3-Hexen-1-ol acetate (cpd21003): formula C8H14O2, charge 0, mass 142.0; SMILES CC/C=C\CCOC(C)=O; InChIKey NPFVOOAXDOBMCE-PLNGDYQASA-N; synonyms (3Z)-hex-3-en-1-yl acetate; (3Z)-Hex-3-en-1-yl acetate; (Z)-3-hexen-1-yl acetate; (Z)-3-hexenol acetate; (Z)-3-hexenyl acetate; (Z)-hex-3-enyl acetate; 3Z-hexenyl acetate; cis-3-Hexenyl acetate; KEGG C19757; MetaCyc CPD-12846; ChEBI 61316; reaction: Acetyl-CoA + 3-Hexenol <=> CoA + (Z)-3-Hexen-1-ol acetate (rxn16473)
Cyanidin 3-O-(2-O-beta-D-glucuronosyl)-beta-D-glucoside (cpd21008): formula C27H27O17, charge -1, mass 624.0; SMILES O=C([O-])[C@H]1O[C@@H](O[C@H]2[C@H](Oc3cc4c([O-])cc(O)cc4[o+]c3-c3ccc(O)c(O)c3)O[C@H](CO)[C@@H](O)[C@@H]2O)[C@H](O)[C@@H](O)[C@@H]1O; InChIKey QLKOQFLYESIQLL-ZJNQYPEASA-M; KEGG C19762; reaction: UDPglucuronate + Cyanidin 3-O-glucoside <=> UDP + H+ + Cyanidin 3-O-(2-O-beta-D-glucuronosyl)-beta-D-glucoside (rxn16479)
7-(3-Methylbut-2-enyl)-L-tryptophan (cpd21013): formula C16H20N2O2, charge 0, mass 272.0; SMILES CC(C)=CCc1cccc2c(C[C@H]([NH3+])C(=O)[O-])c[nH]c12; InChIKey OLFAGKNOXHVNHG-AWEZNQCLSA-N; synonyms (2S)-2-ammonio-3-[7-(3-methylbut-2-en-1-yl)-1H-indol-3-yl]propanoate; KEGG C19767; MetaCyc CPD-12156; ChEBI 62497; reaction: L-Tryptophan + DMAPP => PPi + 7-(3-Methylbut-2-enyl)-L-tryptophan (rxn16482)
alpha-D-Glucopyranosyl-diphospho-ditrans,octacis-undecaprenol (cpd21017): formula C61H100O12P2, charge -2, mass 1088.0; SMILES CC(C)=CCC/C(C)=C/CC/C(C)=C/CC/C(C)=C\CC/C(C)=C\CC/C(C)=C\CC/C(C)=C\CC/C(C)=C\CC/C(C)=C\CC/C(C)=C\CC/C(C)=C\COP(=O)([O-])OP(=O)([O-])O[C@H]1O[C@H](CO)[C@@H](O)[C@H](O)[C@H]1O; InChIKey WADQQVAMGZIDFQ-ZMDJJFASSA-L; synonyms alpha-D-glucopyranosyl-diphosphonato-di-trans,poly-cis-undecaprenol; alpha-D-glucosyl di-trans,octa-cis-undecaprenyl diphosphate; alpha-D-glucosyl di-trans,poly-cis-undecaprenyl diphosphate(2-); KEGG C19772; ChEBI 61254; reaction: UDP-glucose + di-trans,poly-cis-Undecaprenyl phosphate <=> UMP + alpha-D-Glucopyranosyl-diphospho-ditrans,octacis-undecaprenol (rxn16485)
Fluoroacetyl-CoA (cpd21020): formula C23H33FN7O17P3S, charge -4, mass 827.0; SMILES CC(C)(COP(=O)([O-])OP(=O)([O-])OC[C@H]1O[C@@H](n2cnc3c(N)ncnc32)[C@H](O)[C@@H]1OP(=O)([O-])[O-])[C@@H](O)C(=O)NCCC(=O)NCCSC(=O)CF; InChIKey MXORLDKQFQCTLP-GRFIIANRSA-J; synonyms Fluoroacetyl-coenzyme A; fluoroacetyl coenzyme-A; KEGG C19775; MetaCyc CPD-12716; ChEBI 61623; reaction: H2O + Fluoroacetyl-CoA => CoA + H+ + HFA (rxn16487)
1,2-Diacyl-sn-glycerol 3-diphosphate (cpd21021): formula C5H6O11P2R2, charge -2; SMILES *C(=O)OCC(COP(=O)([O-])OP(=O)([O-])O)OC(*)=O; KEGG C19776; reaction: H2O + 1,2-Diacyl-sn-glycerol 3-diphosphate <=> Phosphate + 2 H+ + 1,2-diacyl-sn-glycerol 3-phosphate (rxn16488)
(R)-Piperazine-2-carboxamide (cpd21023): formula C5H12N3O, charge 1, mass 129.0; SMILES NC(=O)[C@H]1C[NH2+]CCN1; InChIKey BRYCUMKDWMEGMK-SCSAIBSYSA-O; synonyms (3R)-3-carbamoylpiperazin-1-ium; (R)-piperazin-4-ium-2-carboxamide cation; KEGG C19778; MetaCyc CPD-11625; ChEBI 58916; reaction: H2O + (R)-Piperazine-2-carboxamide => NH3 + (R)-Piperazine-2-carboxylic acid (rxn16490)
beta-Alaninamide (cpd21024): formula C3H9N2O, charge 1, mass 88.0; SMILES NC(=O)CC[NH3+]; InChIKey RSDOASZYYCOXIB-UHFFFAOYSA-O; synonyms 2-carbamoylethan-1-aminium; 3-Aminopropionamide; 3-amino-3-oxopropan-1-aminium; 3-aminopropionamide; beta-Alanine amide; beta-alanine amide; KEGG C19779; MetaCyc CPD-8981; ChEBI 58918; reaction: H2O + beta-Alaninamide => NH3 + beta-Alanine (rxn16491)
L-Prolinamide (cpd21026): formula C5H11N2O, charge 1, mass 114.0; SMILES NC(=O)[C@@H]1CCC[NH2+]1; InChIKey VLJNHYLEOZPXFW-BYPYZUCNSA-O; synonyms (2S)-2-carbamoylpyrrolidinium; (S)-pyrrolidine-2-carboxamide; (S)-Pyrrolidine-2-carboxamide; L-proline amide; KEGG C19781; MetaCyc CPD-11621; ChEBI 58495; reaction: H2O + L-Prolinamide <=> NH3 + L-Proline (rxn16493)
(S)-Piperazine-2-carboxamide (cpd21027): formula C5H12N3O, charge 1, mass 129.0; SMILES NC(=O)[C@@H]1C[NH2+]CCN1; InChIKey BRYCUMKDWMEGMK-BYPYZUCNSA-O; synonyms (3S)-3-carbamoylpiperazin-1-ium; (S)-piperazin-4-ium-2-carboxamide cation; KEGG C19782; MetaCyc CPD-11624; ChEBI 58919; reaction: H2O + (S)-Piperazine-2-carboxamide => NH3 + (S)-Piperazine-2-carboxylic acid (rxn16492)
(S)-Piperazine-2-carboxylic acid (cpd21028): formula C5H10N2O2, charge 0, mass 130.0; SMILES O=C([O-])[C@@H]1CNCC[NH2+]1; InChIKey JSSXHAMIXJGYCS-BYPYZUCNSA-N; synonyms (2S)-piperazin-1-ium-2-carboxylate; (S)-piperazine-2-carboxylate; (S)-2-Piperazinecarboxylate; KEGG C19783; MetaCyc CPD-11623; ChEBI 58920; reaction: H2O + (S)-Piperazine-2-carboxamide => NH3 + (S)-Piperazine-2-carboxylic acid (rxn16492)
5-Nitroanthranilate (cpd21033): formula C7H5N2O4, charge -1, mass 182.0; SMILES Nc1ccc([N+](=O)[O-])cc1C(=O)[O-]; InChIKey RUCHWTKMOWXHLU-UHFFFAOYSA-M; synonyms 2-Amino-5-nitrobenzoate; 2-amino-5-nitrobenzoate; 5-nitrroanthranilic acid; KEGG C19788; MetaCyc CPD-12695; ChEBI 61267; reaction: NH3 + 5-Nitrosalicylate => H2O + H+ + 5-Nitroanthranilate (rxn16504)
Reduced flavin (cpd21035): formula C12H11N4O2R, charge 0; SMILES *N1c2cc(C)c(C)cc2Nc2c1[nH]c(=O)[nH]c2=O; synonyms Red-NADPH-Hemoprotein-Reductases; a reduced [NADPH-hemoprotein reductase]; KEGG C19790; MetaCyc Red-NADPH-Hemoprotein-Reductases; takes part in 767 reactions
(3-Phenoxyphenyl)methanol (cpd21044): formula C13H12O2, charge 0, mass 200.0; SMILES OCc1cccc(Oc2ccccc2)c1; InChIKey KGANAERDZBAECK-UHFFFAOYSA-N; synonyms 1-hydroxymethyl-3-phenoxybenzene; 3-(Hydroxymethyl)diphenyl ether; 3-PBOH; 3-Phenoxybenzenemethanol; 3-Phenoxybenzyl alcohol; 3-Phenoxybenzylalcohol; 3-phenoxybenzylalcohol; m-Phenoxybenzyl alcohol; KEGG C19800; MetaCyc CPD-13113; ChEBI 62527; reaction: H2O + trans-Permethrin => H+ + (3-Phenoxyphenyl)methanol + (1S,3R)-3-(2,2-Dichloroethenyl)-2,2-dimethylcyclopropanecarboxylate (rxn16572)
Isomultiflorenol (cpd21045): formula C30H50O, charge 0, mass 426.0; SMILES CC1(C)CC[C@]2(C)CC[C@]3(C)C4=C(CC[C@@]3(C)[C@@H]2C1)[C@@]1(C)CC[C@H](O)C(C)(C)[C@@H]1CC4; InChIKey MCSMMGJCXCBSKD-XCHVDQMNSA-N; synonyms (3S,4aR,6bS,8aR,12aR,12bS,14bS)-4,4,6b,8a,11,11,12b,14b-octamethyl-1,2,3,4,4a,5,6,6b,7,8,8a,9,10,11,12,12a,12b,13,14,14b-icosahydropicen-3-ol; (3beta,13alpha,14beta)-13-methyl-26-norolean-8-en-3-ol; KEGG C19801; MetaCyc CPD-13050; ChEBI 62262; reaction: Squalene 2,3-oxide => Isomultiflorenol (rxn16557)
Glucovanillin (cpd21051): formula C14H18O8, charge 0, mass 314.0; SMILES COc1cc(C=O)ccc1O[C@@H]1O[C@H](CO)[C@@H](O)[C@H](O)[C@H]1O; InChIKey LPRNQMUKVDHCFX-RKQHYHRCSA-N; KEGG C19808
(S)-Piperidine-2-carboxamide (cpd21052): formula C6H13N2O, charge 1, mass 128.0; SMILES NC(=O)[C@@H]1CCCC[NH2+]1; InChIKey XIMBESZRBTVIOD-YFKPBYRVSA-O; KEGG C19809; reaction: H2O + (S)-Piperidine-2-carboxamide => NH3 + L-Pipecolate (rxn16524)
ent-Pimara-9(11),15-diene (cpd21053): formula C20H32, charge 0, mass 272.0; SMILES C=C[C@@]1(C)CC=C2[C@@H](CC[C@@H]3C(C)(C)CCC[C@@]23C)C1; InChIKey NIRMOOCHGJGPKG-RKOGWWSCSA-N; synonyms 5beta,10alpha,13alpha-pimara-9(11),15-diene; ent-pimara--9(11),15-diene; KEGG C19810; MetaCyc CPD-9919; ChEBI 50064; reaction: Copalyl diphosphate => PPi + ent-Pimara-9(11),15-diene (rxn16525)
9-cis-Epoxycarotenoid (cpd21054): formula C29H39O2R, charge 0; SMILES */C(C)=C/C=C/C(C)=C/C=C/C=C(C)/C=C/C=C(C)\C=C\[C@@]12O[C@]1(C)C[C@@H](O)CC2(C)C; KEGG C19811; reaction: O2 + 9-cis-Epoxycarotenoid <=> Xanthoxin + 12'-apo-Carotenal (rxn16526)
12'-apo-Carotenal (cpd21055): formula C14H17OR, charge 0; SMILES */C(C)=C/C=C/C(C)=C/C=C/C=C(\C)C=O; KEGG C19812; reaction: O2 + 9-cis-Epoxycarotenoid <=> Xanthoxin + 12'-apo-Carotenal (rxn16526)
(17Z)-Protosta-17(20),24-dien-3beta-ol (cpd21063): formula C30H50O, charge 0, mass 426.0; SMILES CC(C)=CCC/C(C)=C1\CC[C@@]2(C)C1CC[C@H]1[C@@]3(C)CC[C@H](O)C(C)(C)[C@@H]3CC[C@@]12C; InChIKey CKYVHRSYUPJCLG-QFOIMFORSA-N; synonyms Protostadienol; KEGG C19820; MetaCyc CPD-13283; reaction: Squalene 2,3-oxide => (17Z)-Protosta-17(20),24-dien-3beta-ol (rxn16535)
D-5-Monosubstituted hydantoin (cpd21067): formula C3H3N2O2R, charge 0; SMILES *c1[nH]c(=O)[nH]c1O; synonyms a D-5-monosubstituted hydantoin; KEGG C19824; ChEBI 86339; reaction: D-5-Monosubstituted hydantoin <=> L-5-Monosubstituted hydantoin (rxn16550)
L-5-Monosubstituted hydantoin (cpd21068): formula C3H3N2O2R, charge 0; SMILES *c1[nH]c(=O)[nH]c1O; synonyms a L-5-monosubstituted hydantoin; KEGG C19825; ChEBI 86340; reaction: D-5-Monosubstituted hydantoin <=> L-5-Monosubstituted hydantoin (rxn16550)
1,5-Anhydro-4-deoxy-D-glycero-hex-1-en-3-ulose (cpd21069): formula C6H8O4, charge 0, mass 144.0; SMILES O=C1CO[C@H](CO)CC1=O; InChIKey GPRBTSQTOCGXTC-BYPYZUCNSA-N; synonyms (2S)-5-hydroxy-2-(hydroxymethyl)-2,3-dihydro-4H-pyran-4-one; (2S)-5-hydroxy-2-(hydroxymethyl)-2H-pyran-4(3H)-one; 5-Hydroxy-2-(hydroxymethyl)-2H-pyran-4(3H)-one; APP; Ascopyrone P; ascopyrone P; KEGG C19826; MetaCyc CPD-9433; ChEBI 50071; reaction: 1,5-Anhydro-4-deoxy-D-glycero-hex-3-en-2-ulose <=> 1,5-Anhydro-4-deoxy-D-glycero-hex-1-en-3-ulose (rxn16551)
Colneleate (cpd21070): formula C18H29O3, charge -1, mass 294.0; SMILES CCCCC/C=C\C=C\O/C=C/CCCCCCC(=O)[O-]; InChIKey HHZKKFXQEIBVEV-CXXUKANQSA-M; synonyms (8E)-9-[(1E,3Z)-Nona-1,3-dien-1-yloxy]non-8-enoate; (8E)-9-[(1E,3Z)-nona-1,3-dien-1-yloxy]non-8-enoate; (8E)-9-[(1E,3Z)-nona-1,3-dien-1-yloxy]non-8-enoic acid; (8E,1'E,3'Z)-9-(1',3'-nonadienyloxy)-8-nonenoate; 9-divinyl ether; colneleate anion; colneleic acid; colneleic acid anion; KEGG C19827; MetaCyc CPD-8679; ChEBI 60957; reaction: 9(S)-HPOD => H2O + Colneleate (rxn16545)
Germanicol (cpd21075): formula C30H50O, charge 0, mass 426.0; SMILES CC1(C)C=C2[C@H]3CC[C@@H]4[C@@]5(C)CC[C@H](O)C(C)(C)[C@@H]5CC[C@@]4(C)[C@]3(C)CC[C@@]2(C)CC1; InChIKey QMUXVPRGNJLGRT-PNTWTTAKSA-N; synonyms (3beta)-Olean-18-en-3-ol; (3beta)-olean-18-en-3-ol; 5alpha-olean-18-en-3beta-ol; olean-18-en-3beta-ol; KEGG C19833; MetaCyc GERMANICOL; ChEBI 62455; reaction: Squalene 2,3-oxide => Germanicol (rxn16556)
Dammara-20,24-diene (cpd21076): formula C30H50, charge 0, mass 410.0; SMILES C=C(CCC=C(C)C)[C@H]1CC[C@]2(C)[C@@H]1CC[C@@H]1[C@@]3(C)CCCC(C)(C)[C@@H]3CC[C@]12C; InChIKey SEXOMBPXHYAKHY-YCJSVCQFSA-N; synonyms Dammara-18(28),21-diene; dammara-18(28),21-diene; dammara-20,24-dien; KEGG C19834; MetaCyc CPD-10642; ChEBI 62447; reaction: Supraene => Dammara-20,24-diene (rxn16558)
Camelliol C (cpd21077): formula C30H50O, charge 0, mass 426.0; SMILES CC(C)=CCC/C(C)=C/CC/C(C)=C/CC/C=C(\C)CC[C@@H]1C(C)=CC[C@H](O)C1(C)C; InChIKey CIDHBCQEXDUWEB-HJSIMFEZSA-N; synonyms (1S,5R)-4,6,6-trimethyl-5-[(3E,7E,11E)-3,8,12,16-tetramethylheptadeca-3,7,11,15-tetraen-1-yl]cyclohex-3-en-1-ol; achilleol C; KEGG C19835; MetaCyc CPD-13285; ChEBI 62452; reaction: Squalene 2,3-oxide => Camelliol C (rxn16559)
Peptidoglycan-D-glucosamine (cpd21084): formula C17H29N3O10R3, charge 1; synonyms Deacetylated peptidoglycan; KEGG C19842; reaction: H2O + Peptideglycan(N-acetyl-D-glucosamine) <=> Acetate + Peptidoglycan-D-glucosamine (rxn16567)